Pathway figure: On the offense and defense: mitochondrial recovery programs amidst targeted pathogenic assault
Paper: On the offense and defense: mitochondrial recovery programs amidst targeted pathogenic assault. Siraje A. Mahmud, et al. FEBS J. ;289(22):7014-7037. PMC9192128, F3

Caption: Engagement and subversion of mitochondrial recovery pathways during bacterial pathogen infection. (A) The MAVS pathway responds to viral and bacterial RNA via the RLR RIG-1, which associate with MAVS protein at the mitochondrial outer membrane once activated. The RIG-1/MAVS complex becomes ubiquitinated, leading to the activation of the immune response regulators IFR3 and NF-κB via the kinases TBK1 and IKKε. (B) The UPRmt is activated by toxins produced by Pseudomonas aeruginosa, involving the translocation of ATFS-1 into the nucleus and the regulation of gene expression related to mitochondrial recovery and pathogen defense. P. aeruginosa also represses the UPRmt via its metabolic enzyme FadE2 through an unresolved mechanism. In addition, P. aeruginosa manipulates the host transcription factor ZIP-3 to repress UPRmt activity. (C) The ubiquitin ligase Parkin, involved in the clearance of damaged mitochondria by mitophagy, mediates the removal of intracellular pathogens such as Mycobacterium tuberculosis. Parkin mediates the ubiquitination of M. tuberculosis, which marks it for delivery to the autophagosome and eventual degradation by the lysosome.
